MNXR177549: RXN-9710.c

Reaction: glycine (MNXM29) + glyoxylate (MNXM69) = aminodiacetate (MNXM5057) + H2O (WATER)
Not balanced or not checked.
Compounds:
- glycine (MNXM29; chebi:57305), C2H5NO2, charge 0, SMILES [NH3+]CC(=O)[O-]
- glyoxylate (MNXM69; chebi:36655), C2HO3, charge -1, SMILES O=CC(=O)[O-]
- aminodiacetate (MNXM5057; chebi:62745), C4H6NO4, charge -1, SMILES O=C([O-])C[NH2+]CC(=O)[O-]
- H2O (WATER; mnx:WATER), H2O, charge 0, SMILES [H]O[H]

The same reaction in each source database:
- ModelSEED rxn25779 (RXN-9710.c): H2O + Iminodiacetate = Glycine + Glyoxalate + 2 H+
- ModelSEED rxn25780 (RXN-9710.e): H2O + Iminodiacetate = Glycine + Glyoxalate + 2 H+
